A logical model


Species
- HGF: levels 0-1; fixed; UniProt P14210 HGF. Hepatocyte growth factor (HGF) is a cellular growth and mobility factor. 0 = Absence of HGF 1 = Presence of HGF
- EGF: levels 0-1; fixed; UniProt P01133 EGF. Epidermal growth factor (EGF) is a cellular growth factor. 0 = Absence of EGF 1 = Presence of EGF
- ECM: levels 0-1; fixed. Extracellular matrix (ECM) is a mesh of molecules that support physically and biochemically the surrounding cells. 0 = Soft substrate 1 = Stiff substrate
- TGFB: levels 0-1; fixed; UniProt P01137 TGFB1. Transforming growth factor beta-1 (TGFB) is a cytokine that regulates growth and differentiation of cells 0 = Absence of TGFB 1 = Presence of TGFB
- IL6: levels 0-1; fixed; UniProt P05231 IL6. Interleukin-6 (IL6) is cytokine involved in pro-inflammatory signaling. It has been linked to EMT in human cervical carcinoma (Miao et al 2014) 0 = Absence of IL6 1 = Presence of IL6
- DELTA: levels 0-1; fixed; UniProt O00548 DLL1. Delta-like protein 1 (DELTA) transmembrane ligand protein of NOTCH receptors 0 = Absence of Delta 1 = Presence of Delta
- RPTP_L: levels 0-1; fixed; UniProt Q15262 PTPRK. Receptor-type tyrosine-protein phosphatase (PTPR) 0 = Absence of RPTPL 1 = Presence of RPTPL
- FAT4_L: levels 0-1; fixed. FAT4-Cadherin ligand 0 = Absence of FAT4L 1 = Presence of FAT4L
- ROS: levels 0-1; fixed. Reactive oxygen species present in the extracellular micro-environment. 0 = Absence of ROS 1 = Presence of ROS
- WNT: levels 0-1; fixed; UniProt P56704 WNT3A. WNTs are a wide family of glycoproteins involed in stemness and development 0 = WNT Absence 1 = WNT Presence
- Epidermal growth factor receptor: symbol EGFR; levels 0-1; UniProt P00533 EGFR. "Epidermal growth factor receptor http://www.uniprot.org/uniprot/P00533 Receptor tyrosine kinase binding ligands of the EGF family 0 = inactive 1 = active, ligand binding dimer formation and autophosphorylation"
- Hepatocyte growth factor receptor: symbol HGFR; levels 0-1; UniProt P08581 MET. "Hepatocyte growth factor receptor http://www.uniprot.org/uniprot/P08581 Receptor tyrosine kinase that transduces signals from the extracellular matrix into the cytoplasm by binding to hepatocyte growth factor/HGF ligand 0 = inactive 1 = active, ligand binding dimer formation and autophosphorylation"
- ITG_AB: levels 0-1. "Integrins are transmembrane receptors composed of 2 subunit (alpha and beta) capable of interact and adhere to the ECM. the combination of the different alpha and beta subunits specify the type of ligand (e.g. fibronectin, vitronectin, collagen and laminin.). 0 = normal integrin binding to the ECM 1 = high affinity binding to the ECM, increased avidity for ligand (RAP1 =1)"
- FAK_SRC: levels 0-2; UniProt Q05397 PTK2; UniProt P12931 SRC. Focal adhesion kinase 1 (FAK) and Proto-oncogene tyrosine-protein kinase (SRC) are non-receptor tyrosine kinases, fundamental in cell migration and involved in different signal pathways. Upon integrin signaling FAK Tyr-397 is phosphorylated thus promoting interaction with SRC and SRC family members, leading to phosphorylation at Tyr-576, Tyr-577 and at additional tyrosine residues. FAK and SRC thus form a complex which plays an important role in cytoskeleton organization and migration. 0 = inactive 1 = partial activation of the 2 kinases and formation of the FAK_SRC complex kinase 2 = full act
- RAS: levels 0-1; UniProt P01112 HRAS; UniProt P01116 KRAS. Small GTPase HRas and KRas. Alternates between GDP and GTP bound, with the latter triggering signaling cascades such as the mitogen activated protein cascade 0 = inactive, GDP-bound 1 = active, GTP-bound
- RAF proto-oncogene serine/threonine-protein kinase: symbol RAF1; levels 0-1; UniProt P04049 RAF1. RAF proto-oncogene serine/threonine-protein kinase (RAF1) belongs to the MAPK pathway and acts as link between RAS and the following kinases MEK/ERK. 0 = inactive 1 = phosphorylated, kinase domain active
- Dual specificity mitogen-activated protein kinase kinase 1: symbol MEK; levels 0-1; UniProt Q02750 MAP2K1. Dual specificity mitogen-activated protein kinase kinase 1 (MEK) it regulates ERK integrating several biochemical inputs 0 = inactive 1 = phosphorylated, kinase domain active
- Mitogen-activated protein kinase 3/1: symbol ERK; levels 0-1; UniProt P27361 MAPK3; UniProt P28482 MAPK1. Mitogen-activated protein kinase 3/1 (ERK1/ERK2) it regulates several transcription factors (e.g. CREB, MYC) 0 = inactive 1 = phosphorylated, kinase domain active
- Phosphatidylinositol 3-kinase: symbol PI3K; levels 0-1; UniProt P42336 PIK3CA. Phosphoinositide-3-kinase (PI3K) that phosphorylates PtdIns (Phosphatidylinositol), PtdIns4P (Phosphatidylinositol 4-phosphate) and PtdIns(4,5)P2 (Phosphatidylinositol 4,5-bisphosphate) to generate phosphatidylinositol 3,4,5-trisphosphate (PIP3) 0 = inactive 1 = kinase active, generates PIP3
- Integrin-linked protein kinase: symbol ILK; levels 0-1; UniProt Q13418 ILK. Integrin-linked protein kinase (ILK) regulates integrin mediated signaling. 0 = inactive 1 = kinase active
- RAC-alpha serine/threonine-protein kinase: symbol AKT; levels 0-1; UniProt P31749 AKT1; UniProt P31751 AKT2. RAC-alpha serine/threonine-protein kinases (AKT1/2) regulate many processes including proliferation, cell survival and growth. The full activation is obtained only if the kinase domain (Thr-308) and the two other in the C-terminal regulatory region (Ser-473 and Tyr-474) are phosphorylated. 0 = inactive 1 = phosphorylated, kinase domain active
- Glycogen synthase kinase-3 beta: symbol GSK3B; levels 0-1; UniProt P49841 GSK3B. Glycogen synthase kinase-3 beta (GSK3Beta) is a constitutively active protein kinase. It is involved in cell migration due to its role in phosphorylating Beta-catenin thus targeting it for degradation. 0 = inactive 1 = active kinase
- Segment polarity protein dishevelled homolog 2: symbol DVL; levels 0-1; UniProt O14641 DVL2. Segment polarity protein dishevelled homolog 2 (DVL) participates in canonical and non-canonical Wnt signaling by binding to frizzled receptors and transducing signal to down-stream effectors. 0 = inactive 1 = active, phosphorylated
- Casein kinase I isoform epsilon: symbol CK1; levels 0-1; UniProt P49674 CSNK1E. Casein kinase I isoform epsilon (CK1) phosphorylates DVL1 and DVL2 thu activating the Wnt signal pathway. 0 = inactive 1 = kinase active
- Protocadherin Fat 4: symbol FAT4; levels 0-1; UniProt Q6V0I7 FAT4. Protocadherin FAT4 is a calcium-dependent adhesion protein which works as inhibitor of YAP1 induction. 0 = inactive 1 = active, ligand bound
- Serine/threonine-protein kinase LATS1/2: symbol LATS; levels 0-1; UniProt O95835 LATS1; UniProt Q9NRM7 LATS2. Large tumor suppressor LATS1/2 are serine/threonine-protein kinases LATS1/2 which negatively regulates the Hippo signaling pathway by phopshorylating YAP1 and inhibiting its translocation into the nucleus. 0 = inactive 1 = phosphorylated active
- Neurogenic locus notch homolog protein 1: symbol NOTCH; levels 0-1; UniProt P46531 NOTCH1. Neurogenic locus notch homolog protein 1 (NOTCH) is a receptor that regulates interaction between adjacent cells binding the cognate membrane bound ligands Jagged1, Jagged2 and Delta1. Upon ligand binding the notch intracellular domain (NICD) is released and forms a transcriptional activator complex. 0 = inactive 1 = active, delta ligand binding
- YAP_TAZ: levels 0-1; UniProt P46937 YAP1; UniProt Q9GZV5 WWTR1. Transcriptional coactivator YAP1 and WW domain-containing transcription regulator protein 1 (TAZ) are transcriptional regulator are targets of the Hippo pathway. Phosphorylation of YAP1 by LATS1/2 inhibits its translocation into the nucleus, upon release of the Hippo pathway they localize in the nucleus and activate cell growth and proliferation. 0 = localized at cytoplasm 1 = localized at nucleus
- RPTP: levels 0-1; UniProt Q15262 PTPRK. Receptor-type tyrosine-protein phosphatase (PTPR). 0 = inactive, not expressed 1 = active, homologous RPTP binding dimer formation
- Ras-related protein Rap-1A/B: symbol RAP1; levels 0-1; UniProt P62834 RAP1A; UniProt P61224 RAP1B. Ras-related protein Rap-1A/B (Rap1) is involved in cell adhesion and cell junction formation by increasing ITG_AB avidity for substrate. 0 = inactive 1 = activate, guanine nucleotide-exchange factors (as C3G)
- TGFBR: levels 0-1; UniProt P36897 TGFBR1; UniProt P37173 TGFBR2. TGFBeta receptor type-1/2 (TGFBR) are a transmembrane serine/threonine kinase which transduces the TFGBs signal to regulate growth and differentiation of cells. 0 = inactive 1 = active, ligand binding, dimer formation and autophosphorylation
- Tyrosine-protein kinase JAK1/2: symbol JAK; levels 0-1; UniProt P23458 JAK1; UniProt O60674 JAK2. Janus Kinase (JAK1/2) is a Tyrosine-protein kinase involved in the IFNalpha/beta/gamma and IL6 signaling by phosphorylating STATs protein family. 0 = inactive 1 = kinase active, phosphorylated on Tyr residues
- CTNN1: symbol BCat; levels 0-1; UniProt P35222 CTNNB1. Catenin beta-1 (Beta-catenin) is a cell adhesion and transcription regulator protein. It commonly localizes at the adherens junction where it binds E-Cadherin. The cytoplasmic fraction is tagged for degradation by GSK3Beta. Upon singaling (e.g. WNT) there is a phosphorylation of Beta-catenin and accumulation in the cytoplasm/nucleus where it regulates transcription. 0 = not at the nucleus (membrane bound and constantly degraded) 1 = nuclear localization
- Nuclear_factor_NFkappaB: symbol NFkB; levels 0-1; UniProt P19838 NFKB1; UniProt Q00653 NFKB2; UniProt Q04206 RELA. Nuclear factor NF-kappa-Beta (NFkB) is a homo- or heterodimeric complex formed that regulates transcription, cytokines production and stress response. 0 = inactive, constantly degraded 1 = active phosphorylated and subunit localizednucleus
- Mothers_against_decapentaplegic_homolog_2_4: symbol SMAD; levels 0-1; UniProt Q15796 SMAD2; UniProt Q13485 SMAD4. Mothers against decapentaplegic homolog 2 (SMAD2/4) are proteins, which work as transducers of the TGFB receptor signaling. 0 = cytoplasmic and transcriptionally inactive 1 = active complex formation SMAD2/4
- Signal transducer and activator of transcription 3: symbol STAT3; levels 0-1; UniProt P40763 STAT3. Signal transducer and activator of transcription 3 (STAT3) signal transducer and transcription activator that mediates cellular responses to interleukins and interferon. Upon tyrosine phosphorylation it forms a dimer and translocate in the nucleus. 0 = cytoplasmic transcriptionally inactive 1 = active dimer formation and localized at nucleus
- Mitogen_activated_protein_kinase_8_9: symbol JNK; levels 0-1; UniProt P45983 MAPK8; UniProt P45984 MAPK9. c-Jun N-Terminal Kinase 8/9 (JNK1/2) are a serine/threonine-protein kinase responsive to extracellular stress stimuli such as cytokines, heatshock or physical stress. 0 = inactive 1 = phosphorylated active
- Hypoxia-inducible factor 1-alpha: symbol HIF1a; levels 0-1; UniProt Q16665 HIF1A. Hypoxia-inducible factor 1-alpha (HIF1a) is a master regulator in hypoxic conditions of more than 40 genes. 0 = inactive 1 = active, induces gene expression
- Serine/threonine-protein kinase PAK 1: symbol PAK; levels 0-1; UniProt Q13153 PAK1. P21 (RAC1) Activated Kinase 1 (PAK1) plays a pivotal role in cell adhesion and migration, acting downstream of integrins. 0 = inactive 1 = phosphorylated active
- Recombining binding protein suppressor of hairless: symbol CSL; levels 0-1; UniProt Q06330 RBPJ. Recombining binding protein suppressor of hairless (CSL) can act as gene expression repressor when alone, or as activator if bound to NICD. 0 = inactive 1 = active as transcription factor when bound to Notch intracellular domain
- TCF_LEF: levels 0-1; UniProt P15884 TCF4; UniProt Q9UJU2 LEF1. Transcription factor 4 (TCF4) and Lymphoid enhancer-binding factor 1 (LEF1). Participates in the Wnt signaling pathway. Activates transcription of target genes in the presence of cytoplasmic Beta-catenin. 0 = inactive 1 = active and localized nucleus
- Zinc finger protein SNAI1: symbol SNAIL; levels 0-1; UniProt O95863 SNAI1. Zinc finger protein SNAI1 (SNAIL) binds to 3 E-boxes of the E-cadherin/CDH1 gene promoter repressing its expression. Snail phosphorylation status regulates its trafficking: Ser 104 and 107 sites phosphorylated by GSK3Beta facilitate Snail nuclear exit; in the cytosol, Ser 96 and 100 phosphorylation (also by GSK3Beta) induce ubiquitination and degradation; the C-terminus of Snail can be phosphorylated by PAK1 increasing the nuclear residence. Interaction of Snail with Lysil oxidase-like 2 (LOXL2) and oxidation of Lys 98 and 137 affect the repressing capacity of SNAIL. 0 = not expressed 1 = expr
- Zinc finger protein SNAI2: symbol SLUG; levels 0-1; UniProt O43623 SNAI2. Zinc finger protein SNAI2 (SLUG). Transcriptional repressor of E-Cadherin/CDH1 transcription via binding to E-box elements on the promoter. 0 = not expressed 1 = expressed
- Zinc finger E-box-binding homeobox 1/2: symbol ZEB; levels 0-1; UniProt P37275 ZEB1; UniProt O60315 ZEB2. Zinc finger E-box-binding homeobox 1/2 (ZEB 1/2) repressor of E-cadherin transcription via binding to the E box (5'-CANNTG-3'). 0 = not expressed 1 = expressed
- microRNA 200a/b/c: symbol miR200; levels 0-1. miR200 is a family of microRNA highly present in epithelial tissue which regulates gene transcription. In particular, targets ZEB1/2 expression. 0 = not expressed 1 = expressed
- Cadherin_1: symbol ECad; levels 0-1; UniProt P12830 CDH1. Cadherin-1 (E-Caderin) is a calcium-dependent cell adhesion molecule which localizes on the membrane anchoring actin microfilaments through alpha-, beta- and gamma-catenin forming adherens junction. 0 = not expressed 1 = expressed and present in the cytoplasm
- Cadherin_1: symbol ECad_AJ; levels 0-2; UniProt P12830 CDH1. Cadherin-1 (E-Caderin) is a calcium-dependent cell adhesion molecule which localizes on the membrane anchoring actin microfilaments through alpha-, beta- and gamma-catenin forming adherens junction. 0 = not at the membrane 1 = localized at the membrane together with BCat, but rapidly internalized 2 = localized at the membrane and stabilized by p120
- CTNN1: symbol BCat_AJ; levels 0-1; UniProt P35222 CTNNB1. Catenin beta-1 (Beta-catenin) is a cell adhesion and transcription regulator protein. It commonly localizes at the adherens junction where it binds E-Cadherin, the cytoplasmic fraction is tagged for degradation by GSK3Beta. Upon signaling (e.g. WNT) there is a phosphorylation of Beta-catenin and and accumulation in the cytoplasm/nucleus where it regulates transcription. 0 = not at the membrane 1 = localized at the membrane
- Catenin delta-1: symbol p120_AJ; levels 0-1; UniProt O60716 CTNND1. Catenin delta-1 (p120-Catenin) associates with C-, E- and N-cadherins, increasing their membrane stability (by shielding important phosphorylation sites) thus strenghtening the adherens junction. 0 = not at the membrane 1 = localized at the membrane
- AJ: levels 0-2. Epithelial phenotype output. Adherens Junction Cell-Cell contact. 0 = lack of adherens junction formation 1 = E-Cadherin expressed 2 = adherens junction formation, complex E-cadherin-Beta-catenin-p120 at the membrane
- FA: levels 0-3. Mesenchymal phenotype output. Focal Adhesion formation between Cell and ECM. 0 = lack of migratory capacity 1 = PAK1 or FAK_SRC activation, stress fiber formation 2 = PAK1 and FAK_SRC activation, Focal adhesion recycling 3 = PAK1 and FAK_SRC and ITG_AB, Focal adhesions, migration over stiff surface

Logical rules
- Epidermal growth factor receptor: level 1 if EGF = 0 and ITG_AB = 0 and RPTP = 0 and TGFBR = 1 or EGF = 0 and ITG_AB = 1 and FAK_SRC <= 1 and RPTP = 0 and TGFBR = 1 or EGF = 0 and ITG_AB = 1 and FAK_SRC = 2 and RPTP = 0 or EGF = 1 and RPTP = 0; otherwise 0
   inputs: EGF (activates), ITG_AB (activates), FAK_SRC (activates), RPTP (inhibits), TGFBR (activates)
- Hepatocyte growth factor receptor: level 1 if HGF = 0 and ITG_AB = 1 and RPTP = 0 or HGF = 1 and RPTP = 0; otherwise 0
   inputs: HGF (activates), ITG_AB (activates), RPTP (inhibits)
- ITG_AB: level 1 if ECM = 1 and RAP1 = 1; otherwise 0
   inputs: ECM (activates), Ras-related protein Rap-1A/B (activates)
- FAK_SRC: level 1 if ROS = 0 and EGFR = 0 and HGFR = 0 and ITG_AB = 1 or ROS = 0 and EGFR = 0 and HGFR = 1 or ROS = 0 and EGFR = 1 and HGFR = 0 or ROS = 0 and EGFR = 1 and HGFR = 1 and ITG_AB = 0 or ROS = 1 and ITG_AB = 0; level 2 if ROS = 0 and EGFR = 1 and HGFR = 1 and ITG_AB = 1 or ROS = 1 and ITG_AB = 1; otherwise 0
   inputs: ROS (activates), Epidermal growth factor receptor (activates), Hepatocyte growth factor receptor (activates), ITG_AB (activates)
- RAS: level 1 if EGFR = 0 and HGFR = 0 and FAK_SRC = 0 and TGFBR = 0 and JAK = 1 or EGFR = 0 and HGFR = 0 and FAK_SRC = 0 and TGFBR = 1 or EGFR = 0 and HGFR = 0 and FAK_SRC >= 1 or EGFR = 0 and HGFR = 1 or EGFR = 1; otherwise 0
   inputs: Epidermal growth factor receptor (activates), Hepatocyte growth factor receptor (activates), FAK_SRC (activates), TGFBR (activates), Tyrosine-protein kinase JAK1/2 (activates)
- RAF proto-oncogene serine/threonine-protein kinase: level 1 if RAS = 1; otherwise 0
   inputs: RAS (activates)
- Dual specificity mitogen-activated protein kinase kinase 1: level 1 if RAF1 = 1; otherwise 0
   inputs: RAF proto-oncogene serine/threonine-protein kinase (activates)
- Mitogen-activated protein kinase 3/1: level 1 if MEK = 1; otherwise 0
   inputs: Dual specificity mitogen-activated protein kinase kinase 1 (activates)
- Phosphatidylinositol 3-kinase: level 1 if FAK_SRC = 0 and RAS = 1 or FAK_SRC >= 1; otherwise 0
   inputs: FAK_SRC (activates), RAS (activates)
- Integrin-linked protein kinase: level 1 if ITG_AB = 1 and PI3K = 1; otherwise 0
   inputs: ITG_AB (activates), Phosphatidylinositol 3-kinase (activates)
- RAC-alpha serine/threonine-protein kinase: level 1 if PI3K = 1 and ILK = 1; otherwise 0
   inputs: Phosphatidylinositol 3-kinase (activates), Integrin-linked protein kinase (activates)
- Glycogen synthase kinase-3 beta: level 1 if ERK = 0 and AKT = 0 and DVL = 0; otherwise 0
   inputs: Mitogen-activated protein kinase 3/1 (inhibits), RAC-alpha serine/threonine-protein kinase (inhibits), Segment polarity protein dishevelled homolog 2 (inhibits)
- Segment polarity protein dishevelled homolog 2: level 1 if CK1 = 1 and YAP_TAZ = 1; otherwise 0
   inputs: Casein kinase I isoform epsilon (activates), YAP_TAZ (activates)
- Casein kinase I isoform epsilon: level 1 if WNT = 1; otherwise 0
   inputs: WNT (activates)
- Protocadherin Fat 4: level 1 if FAT4_L = 1 and ERK = 0; otherwise 0
   inputs: FAT4_L (activates), Mitogen-activated protein kinase 3/1 (inhibits)
- Serine/threonine-protein kinase LATS1/2: level 1 if PI3K = 0 and FAT4 = 0 and ECad_AJ = 2 and BCat_AJ = 1 or PI3K = 0 and FAT4 = 1; otherwise 0
   inputs: Phosphatidylinositol 3-kinase (inhibits), Protocadherin Fat 4 (activates), Cadherin_1 (ECad_AJ) (activates), CTNN1 (BCat_AJ) (activates)
- Neurogenic locus notch homolog protein 1: level 1 if DELTA = 1; otherwise 0
   inputs: DELTA (activates)
- YAP_TAZ: level 1 if LATS = 0; otherwise 0
   inputs: Serine/threonine-protein kinase LATS1/2 (inhibits)
- RPTP: level 1 if RPTP_L = 1 and ROS = 0 and FAK_SRC <= 1; otherwise 0
   inputs: RPTP_L (activates), ROS (inhibits), FAK_SRC (inhibits)
- Ras-related protein Rap-1A/B: level 1 if FAK_SRC = 0 and ECad_AJ = 2 and p120_AJ = 0 or FAK_SRC >= 1; otherwise 0
   inputs: FAK_SRC (activates), Cadherin_1 (ECad_AJ) (activates), Catenin delta-1 (inhibits)
- TGFBR: level 1 if TGFB = 1; otherwise 0
   inputs: TGFB (activates)
- Tyrosine-protein kinase JAK1/2: level 1 if IL6 = 0 and EGFR = 1 or IL6 = 1; otherwise 0
   inputs: IL6 (activates), Epidermal growth factor receptor (activates)
- CTNN1 (BCat): level 1 if HGFR = 0 and GSK3B = 0 or HGFR = 0 and GSK3B = 1 and BCat_AJ = 0 or HGFR = 1; otherwise 0
   inputs: Hepatocyte growth factor receptor (activates), Glycogen synthase kinase-3 beta (inhibits), CTNN1 (BCat_AJ) (inhibits)
- Nuclear_factor_NFkappaB: level 1 if ROS = 0 and AKT = 0 and TGFBR = 0 and CSL = 1 or ROS = 0 and AKT = 0 and TGFBR = 1 or ROS = 0 and AKT = 1 or ROS = 1; otherwise 0
   inputs: ROS (activates), RAC-alpha serine/threonine-protein kinase (activates), TGFBR (activates), Recombining binding protein suppressor of hairless (activates)
- Mothers_against_decapentaplegic_homolog_2_4: level 1 if YAP_TAZ = 1 and TGFBR = 1; otherwise 0
   inputs: YAP_TAZ (activates), TGFBR (activates)
- Signal transducer and activator of transcription 3: level 1 if FAK_SRC = 0 and JAK = 1 or FAK_SRC >= 1; otherwise 0
   inputs: FAK_SRC (activates), Tyrosine-protein kinase JAK1/2 (activates)
- Mitogen_activated_protein_kinase_8_9: level 1 if ROS = 0 and FAK_SRC = 0 and RPTP = 0 and TGFBR = 1 or ROS = 0 and FAK_SRC >= 1 and RPTP = 0 or ROS = 1 and RPTP = 0; otherwise 0
   inputs: ROS (activates), FAK_SRC (activates), RPTP (inhibits), TGFBR (activates)
- Hypoxia-inducible factor 1-alpha: level 1 if NFkB = 1 and STAT3 = 1; otherwise 0
   inputs: Nuclear_factor_NFkappaB (activates), Signal transducer and activator of transcription 3 (activates)
- Serine/threonine-protein kinase PAK 1: level 1 if FAK_SRC = 0 and PI3K = 1 or FAK_SRC >= 1; otherwise 0
   inputs: FAK_SRC (activates), Phosphatidylinositol 3-kinase (activates)
- Recombining binding protein suppressor of hairless: level 1 if DVL = 0 and NOTCH = 1; otherwise 0
   inputs: Segment polarity protein dishevelled homolog 2 (inhibits), Neurogenic locus notch homolog protein 1 (activates)
- TCF_LEF: level 1 if BCat = 1; otherwise 0
   inputs: CTNN1 (BCat) (activates)
- Zinc finger protein SNAI1: level 1 if ERK = 0 and GSK3B = 0 and NFkB = 0 and SMAD = 0 and JNK = 0 and CSL = 1 and TCF_LEF = 0 or ERK = 0 and GSK3B = 0 and NFkB = 0 and SMAD = 0 and JNK = 1 and TCF_LEF = 0 or ERK = 0 and GSK3B = 0 and NFkB = 0 and SMAD = 1 or ERK = 0 and GSK3B = 0 and NFkB = 1 and SMAD = 0 and JNK = 0 and TCF_LEF = 0 or ERK = 0 and GSK3B = 0 and NFkB = 1 and SMAD = 0 and JNK = 1 and CSL = 0 and TCF_LEF = 0 or ERK = 0 and GSK3B = 0 and NFkB = 1 and SMAD = 0 and JNK = 1 and CSL = 1 or ERK = 0 and GSK3B = 0 and NFkB = 1 and SMAD = 1 or ERK = 0 and GSK3B = 1 and NFkB = 0 and SMAD = 0 and STAT3 = 0 and JNK = 0 and HIF1a = 1 and PAK = 1 and CSL = 1 and TCF_LEF = 0 or ERK = 0 and GSK3B = 1 and NFkB = 0 and SMAD = 0 and STAT3 = 0 and JNK = 1 and HIF1a = 1 and PAK = 1 and TCF_LEF = 0 or ERK = 0 and GSK3B = 1 and NFkB = 0 and SMAD = 0 and STAT3 = 1 and JNK = 0 and HIF1a = 1 and CSL = 1 and TCF_LEF = 0 or ERK = 0 and GSK3B = 1 and NFkB = 0 and SMAD = 0 and STAT3 = 1 and JNK = 1 and HIF1a = 1 and TCF_LEF = 0 or ERK = 0 and GSK3B = 1 and NFkB = 0 and SMAD = 1 and STAT3 = 0 and HIF1a = 1 and PAK = 1 or ERK = 0 and GSK3B = 1 and NFkB = 0 and SMAD = 1 and STAT3 = 1 and HIF1a = 1 or ERK = 0 and GSK3B = 1 and NFkB = 1 and SMAD = 0 and STAT3 = 0 and JNK = 0 and HIF1a = 1 and PAK = 1 and TCF_LEF = 0 or ERK = 0 and GSK3B = 1 and NFkB = 1 and SMAD = 0 and STAT3 = 0 and JNK = 1 and HIF1a = 1 and PAK = 1 and CSL = 0 and TCF_LEF = 0 or ERK = 0 and GSK3B = 1 and NFkB = 1 and SMAD = 0 and STAT3 = 0 and JNK = 1 and HIF1a = 1 and PAK = 1 and CSL = 1 or ERK = 0 and GSK3B = 1 and NFkB = 1 and SMAD = 0 and STAT3 = 1 and JNK = 0 and HIF1a = 1 and TCF_LEF = 0 or ERK = 0 and GSK3B = 1 and NFkB = 1 and SMAD = 0 and STAT3 = 1 and JNK = 1 and HIF1a = 1 and CSL = 0 and TCF_LEF = 0 or ERK = 0 and GSK3B = 1 and NFkB = 1 and SMAD = 0 and STAT3 = 1 and JNK = 1 and HIF1a = 1 and CSL = 1 or ERK = 0 and GSK3B = 1 and NFkB = 1 and SMAD = 1 and STAT3 = 0 and HIF1a = 1 and PAK = 1 or ERK = 0 and GSK3B = 1 and NFkB = 1 and SMAD = 1 and STAT3 = 1 and HIF1a = 1 or ERK = 1 and GSK3B = 0 and NFkB = 0 and SMAD = 0 and JNK = 0 and TCF_LEF = 0 or ERK = 1 and GSK3B = 0 and NFkB = 0 and SMAD = 0 and JNK = 1 and CSL = 0 and TCF_LEF = 0 or ERK = 1 and GSK3B = 0 and NFkB = 0 and SMAD = 0 and JNK = 1 and CSL = 1 or ERK = 1 and GSK3B = 0 and NFkB = 0 and SMAD = 1 or ERK = 1 and GSK3B = 0 and NFkB = 1 and SMAD = 0 and JNK = 0 and CSL = 0 and TCF_LEF = 0 or ERK = 1 and GSK3B = 0 and NFkB = 1 and SMAD = 0 and JNK = 0 and CSL = 1 or ERK = 1 and GSK3B = 0 and NFkB = 1 and SMAD = 0 and JNK = 1 or ERK = 1 and GSK3B = 0 and NFkB = 1 and SMAD = 1 or ERK = 1 and GSK3B = 1 and NFkB = 0 and SMAD = 0 and STAT3 = 0 and JNK = 0 and HIF1a = 1 and PAK = 1 and TCF_LEF = 0 or ERK = 1 and GSK3B = 1 and NFkB = 0 and SMAD = 0 and STAT3 = 0 and JNK = 1 and HIF1a = 1 and PAK = 1 and CSL = 0 and TCF_LEF = 0 or ERK = 1 and GSK3B = 1 and NFkB = 0 and SMAD = 0 and STAT3 = 0 and JNK = 1 and HIF1a = 1 and PAK = 1 and CSL = 1 or ERK = 1 and GSK3B = 1 and NFkB = 0 and SMAD = 0 and STAT3 = 1 and JNK = 0 and HIF1a = 1 and TCF_LEF = 0 or ERK = 1 and GSK3B = 1 and NFkB = 0 and SMAD = 0 and STAT3 = 1 and JNK = 1 and HIF1a = 1 and CSL = 0 and TCF_LEF = 0 or ERK = 1 and GSK3B = 1 and NFkB = 0 and SMAD = 0 and STAT3 = 1 and JNK = 1 and HIF1a = 1 and CSL = 1 or ERK = 1 and GSK3B = 1 and NFkB = 0 and SMAD = 1 and STAT3 = 0 and HIF1a = 1 and PAK = 1 or ERK = 1 and GSK3B = 1 and NFkB = 0 and SMAD = 1 and STAT3 = 1 and HIF1a = 1 or ERK = 1 and GSK3B = 1 and NFkB = 1 and SMAD = 0 and STAT3 = 0 and JNK = 0 and HIF1a = 1 and PAK = 1 and CSL = 0 and TCF_LEF = 0 or ERK = 1 and GSK3B = 1 and NFkB = 1 and SMAD = 0 and STAT3 = 0 and JNK = 0 and HIF1a = 1 and PAK = 1 and CSL = 1 or ERK = 1 and GSK3B = 1 and NFkB = 1 and SMAD = 0 and STAT3 = 0 and JNK = 1 and HIF1a = 1 and PAK = 1 or ERK = 1 and GSK3B = 1 and NFkB = 1 and SMAD = 0 and STAT3 = 1 and JNK = 0 and HIF1a = 1 and CSL = 0 and TCF_LEF = 0 or ERK = 1 and GSK3B = 1 and NFkB = 1 and SMAD = 0 and STAT3 = 1 and JNK = 0 and HIF1a = 1 and CSL = 1 or ERK = 1 and GSK3B = 1 and NFkB = 1 and SMAD = 0 and STAT3 = 1 and JNK = 1 and HIF1a = 1 or ERK = 1 and GSK3B = 1 and NFkB = 1 and SMAD = 1 and STAT3 = 0 and HIF1a = 1 and PAK = 1 or ERK = 1 and GSK3B = 1 and NFkB = 1 and SMAD = 1 and STAT3 = 1 and HIF1a = 1; otherwise 0
   inputs: Mitogen-activated protein kinase 3/1 (activates), Glycogen synthase kinase-3 beta (inhibits), Nuclear_factor_NFkappaB (activates), Mothers_against_decapentaplegic_homolog_2_4 (activates), Signal transducer and activator of transcription 3 (activates), Mitogen_activated_protein_kinase_8_9 (activates), Hypoxia-inducible factor 1-alpha (activates), Serine/threonine-protein kinase PAK 1 (activates), Recombining binding protein suppressor of hairless (activates), TCF_LEF (inhibits)
- Zinc finger protein SNAI2: level 1 if ERK = 0 and GSK3B = 0 and HIF1a = 0 and CSL = 0 and TCF_LEF = 1 and miR200 = 0 or ERK = 0 and GSK3B = 0 and HIF1a = 0 and CSL = 1 and miR200 = 0 or ERK = 0 and GSK3B = 0 and HIF1a = 1 and miR200 = 0 or ERK = 1 and GSK3B = 0 and miR200 = 0; otherwise 0
   inputs: Mitogen-activated protein kinase 3/1 (activates), Glycogen synthase kinase-3 beta (inhibits), Hypoxia-inducible factor 1-alpha (activates), Recombining binding protein suppressor of hairless (activates), TCF_LEF (activates), microRNA 200a/b/c (inhibits)
- Zinc finger E-box-binding homeobox 1/2: level 1 if SNAIL = 0 and SLUG = 1 and miR200 = 0 or SNAIL = 1 and miR200 = 0; otherwise 0
   inputs: Zinc finger protein SNAI1 (activates), Zinc finger protein SNAI2 (activates), microRNA 200a/b/c (inhibits)
- microRNA 200a/b/c: level 1 if SNAIL = 0 and ZEB = 0; otherwise 0
   inputs: Zinc finger protein SNAI1 (inhibits), Zinc finger E-box-binding homeobox 1/2 (inhibits)
- Cadherin_1 (ECad): level 1 if SNAIL = 0 and SLUG = 0 and ZEB = 0 or SNAIL = 1 and SLUG = 0 and ZEB = 0 and miR200 = 1; otherwise 0
   inputs: Zinc finger protein SNAI1 (inhibits), Zinc finger protein SNAI2 (inhibits), Zinc finger E-box-binding homeobox 1/2 (inhibits), microRNA 200a/b/c (activates)
- Cadherin_1 (ECad_AJ): level 1 if FAK_SRC = 0 and ECad = 1 and BCat_AJ = 0 or FAK_SRC >= 1 and RPTP = 1 and ECad = 1 and BCat_AJ = 0; level 2 if FAK_SRC = 0 and ECad = 1 and BCat_AJ = 1 or FAK_SRC >= 1 and RPTP = 1 and ECad = 1 and BCat_AJ = 1; otherwise 0
   inputs: FAK_SRC (inhibits), RPTP (activates), Cadherin_1 (ECad) (activates), CTNN1 (BCat_AJ) (activates)
- CTNN1 (BCat_AJ): level 1 if FAK_SRC = 0 and JNK = 0 and ECad_AJ >= 1 or FAK_SRC >= 1 and RPTP = 1 and JNK = 0 and ECad_AJ >= 1; otherwise 0
   inputs: FAK_SRC (inhibits), RPTP (activates), Mitogen_activated_protein_kinase_8_9 (inhibits), Cadherin_1 (ECad_AJ) (activates)
- Catenin delta-1: level 1 if CK1 = 0 and RAP1 = 0 and ECad_AJ = 2 and p120_AJ = 1 or CK1 = 0 and RAP1 = 1 and ECad_AJ = 2; otherwise 0
   inputs: Casein kinase I isoform epsilon (inhibits), Ras-related protein Rap-1A/B (activates), Cadherin_1 (ECad_AJ) (activates), Catenin delta-1 (activates)
- AJ: level 1 if ECad = 1 and ECad_AJ <= 1; level 2 if ECad = 1 and ECad_AJ = 2; otherwise 0
   inputs: Cadherin_1 (ECad) (activates), Cadherin_1 (ECad_AJ) (activates)
- FA: level 1 if ITG_AB = 0 and FAK_SRC = 0 and PAK = 1 or ITG_AB = 0 and FAK_SRC >= 1 and PAK = 0 or ITG_AB = 1 and FAK_SRC = 0 and PAK = 1 or ITG_AB = 1 and FAK_SRC >= 1 and PAK = 0; level 2 if ITG_AB = 0 and FAK_SRC >= 1 and PAK = 1; level 3 if ITG_AB = 1 and FAK_SRC >= 1 and PAK = 1; otherwise 0
   inputs: ITG_AB (activates), FAK_SRC (activates), Serine/threonine-protein kinase PAK 1 (activates)

This is Selvaggio2020 - Microenvironment control of hybrid Epithelial-Mesenchymal phenotypes (SBML model, repository sybila/biodivine-boolean-models).



Epithelial to Mesenchymal Transition (EMT) has been associated with cancer cell heterogeneity, plasticity and metastasis. It has been the subject of several modeling effort. This logical model of the EMT cellular network aims to assess microenvironmental signals controlling cancer-associated phenotypes amid the EMT continuum. Its outcomes relate to the qualitative degrees of cell adhesions by adherent junctions and focal adhesions, two features affected during EMT. Model attractors recover epithelial, mesenchymal and hybrid phenotypes, and simulations show that hybrid phenotypes may arise through independent molecular paths, involving stringent extrinsic signals. Of particular interest, model predictions and their experimental validations indicated that: 1) ECM stiffening is a prerequisite for cells overactivating FAK-SRC to upregulate SNAIL1 and acquire a mesenchymal phenotype, and 2) FAK-SRC inhibition of cell-cell contacts through the Receptor Protein Tyrosine Phosphates kappa leads to the acquisition of a full mesenchymal rather than a hybrid phenotype.